Relations of Homo sapiens LINC00906 in Comparative Toxicogenomics Database, through Pathway Commons

LINC00906 is affected by (+)-catechin [PMID 24763279]; benzo[a]pyrene [PMID 27901495].